# NtrC regulon

Organism: Caulobacter crescentus CB15
Source: RegPrecise 3
Regulator type: Transcription factor
Regulation mode: activator (repressor)
Size: 15 genes in 4 operons
Method: comparative genomics reconstruction; positions are relative to the first gene's start codon

Regulated operons:
Operon narK-nasD-nasE-nasA-cysG
  Sites: TGCTAAAATCTTGAGCG at -31 (score 4.8); CGCTCATTTGCTGAGCA at -7 (score 4.7)
  narK (CC0614): Nitrate/nitrite antiporter
  nasD (CC0615): Nitrite reductase, large subunit (EC 1.7.1.4)
  nasE (CC0616): Nitrite reductase, large subunit (EC 1.7.1.4) Nitrite reductase, small subunit (EC 1.7.1.4)
  nasA (CC0617): Assimilatory nitrate reductase, large subunit (EC:1.7.99.4)
  cysG (CC0618): Uroporphyrinogen-III methyltransferase (EC 2.1.1.107)
Operon glnB-glnA
  Site: CGCCTAGTTTTTAATCA at -141 (score 4.1)
  glnB (CC1968): Nitrogen regulatory protein P-II
  glnA (CC1969): Glutamine synthetase type I (EC 6.3.1.2)
Operon glnK-amtB
  Site: CGCTCAACTTTTGGGCG at -208 (score 4.8)
  glnK (CC1339): nitrogen regulatory protein P-II
  amtB (CC1338): Ammonium transporter
Operon nifR3-ntrB-ntrC-ntrY-ntrX-dat
  Site: TGATTACAAAATGAGCA at -70 (score 4.6)
  nifR3 (CC1739): Nitrogen assimilation transcriptional regulator NtrX, Fis family
  ntrB (CC1740): Nitrogen regulation protein NR(II) (EC 2.7.3.-)
  ntrC (CC1741): Nitrogen regulation protein NR(I), Fis family
  ntrY (CC1742): Nitrogen regulation protein NtrY, sensor kinase (EC 2.7.3.-)
  ntrX (CC1743): Nitrogen assimilation transcriptional regulator NtrX, Fis family
  dat (CC1744): D-alanine aminotransferase (EC 2.6.1.21)

Biological process: Nitrogen assimilation
Effector: Phosphorylated NtrB, signal histidine kinase
Regulator family: Fis
Regulator locus tag: CC1741
Regulog: NtrC - Caulobacterales
